IGLV3-25: pathway-derived functional interactions
Reactome functional interaction network. Organism: Homo sapiens.

IGLV3-25 acts on [catalysis, same complex, shared input] VAV2, VAV3.
IGLV3-25 acts on [catalysis] C2, C4A, C4B, GAB2, GRAP2, ITK, LAT, LAT2, LCP2, PRKCQ, RAC1, SHC1, TEC.
IGLV3-25 acts on and is acted on by [activation, catalysis, same complex, shared input] C1QA, C1QB, C1QC.
IGLV3-25 acts on and is acted on by [catalysis, same complex, shared input] BLNK, BTK, CD247, CD3G, CD79A, CD79B, FCGR1A, FCGR2A, FCGR3A, GRB2, IGHD, IGHG1, IGHG2, IGHG3, IGHG4, IGHM, IGHV, IGHV1-2, IGHV1-46, IGHV1-69, IGHV2-5, IGHV2-70, IGHV3-11, IGHV3-13, IGHV3-23, IGHV3-30, IGHV3-33, IGHV3-48, IGHV3-53, IGHV3-7, IGHV3-9, IGHV4-34, IGHV4-39, IGHV4-59, IGHV7-81, IGLC1, IGLC2, IGLC3, IGLC6, IGLC7, NCK1, PLCG1, PLCG2, SH3KBP1, SOS1, VAV1.
IGLV3-25 acts on and is acted on by [catalysis, shared input] IGKC, IGKV1-12, IGKV1-16, IGKV1-17, IGKV1-33, IGKV1-39, IGKV1-5, IGKV1D-12, IGKV1D-16, IGKV2-29, IGKV2-30, IGKV2D-28, IGKV2D-30, IGKV2D-40, IGKV3-11, IGKV3-15, IGKV3-20, IGKV3D-20, IGKV4-1, IGKV5-2, IGLV, IGLV1-40, IGLV1-44, IGLV1-47, IGLV1-51, IGLV2-11, IGLV2-14, IGLV2-23, IGLV2-8, IGLV3-1, IGLV3-19, IGLV3-21, IGLV3-27, IGLV6-57, IGLV7-43, V1-11, V1-13, V1-16, V1-20, V1-3, V1-5, V1-7, V1-9, V2-11, V2-15, V2-17, V2-19, V2-8, V3-2, V3-3, V3-4, V4-1, V4-2, V4-6, V5-1, V5-4, V5-6.
IGLV3-25 inhibits (-) and is acted on by [catalysis, inhibition, same complex] LYN.
IGLV3-25 inhibits (-) and is acted on by [catalysis, inhibition] BLK, FYN.
IGLV3-25 is acted on by [activation] CRP.
IGLV3-25 is acted on by [catalysis, inhibition, same complex, shared input] SYK.
IGLV3-25 is acted on by [catalysis] FGR, HCK, SRC, YES1.
IGLV3-25 is functionally linked, without direction, to [same complex, same reaction, shared input] CD22, PTPN6.
IGLV3-25 is functionally linked, without direction, to [same complex, shared input] CRK, DOCK1, ELMO1, ELMO2, FCAMR, FCER1A, FCER1G, FCGR2B, MS4A2, PIK3CA, PIK3CB, PIK3R1, PIK3R2, SERPING1.
IGLV3-25 is functionally linked, without direction, to [same complex] AMBP, C1R, C1S, IGHA1, IGHA2, IGHE, JCHAIN.
IGLV3-25 is functionally linked, without direction, to [shared input] ACTR2, ACTR3, ARPC1A, ARPC1B, ARPC2, ARPC3, ARPC4, ARPC5, MYH2, MYO1C.